Type: protein
Organism: Homo sapiens

Targets:
1. [this protein] stabilizes UCK2 by post transcriptional regulation. PMID 34430596
2. [this protein] stabilizes USP13 by post transcriptional regulation. PMID 36528756
3. [this protein] increases the expression of EGFR by transcriptional regulation. PMID 27117702
4. [this protein] increases the expression of WWTR1 by transcriptional regulation. PMID 27117702

Regulator: METTL3
Identifier: Q86U44
Protein name: N(6)-adenosine-methyltransferase catalytic subunit METTL3